A KEGG ortholog group

## Pathways
PI3K-Akt signaling pathway (map04151)
Focal adhesion (map04510)
ECM-receptor interaction (map04512)
Integrin signaling (map04518)
Human papillomavirus infection (map05165)

The ortholog described above: integrin binding sialoprotein
KEGG ortholog K06253
Symbol: IBSP

## Genes in model organisms
Homo sapiens (human): IBSP
Mus musculus (house mouse): Ibsp
Rattus norvegicus (rat): Ibsp

## Cross-references
GO: 0005178

## References
Kerr JM et al. The human bone sialoprotein gene (IBSP): genomic localization and characterization. Genomics 17:408-15 (1993) PMID:8406493
